CIN85-CBL-SH3GL2-EGFR complex, EGF stimulated

Organism: Homo sapiens

Reactions it takes part in
CIN85-CBL-SH3GL2-EGFR complex, EGF stimulated <=> RAF1-RAS complex, EGF induced; catalysed by SRC-PRKCD-CDCP1 complex

Subunits
E3 ubiquitin-protein ligase CBL (CBL, UniProt P22681), EC 6.3.2.-. Participates in signal transduction in hematopoietic cells. Adapter protein that functions as a negative regulator of many signaling pathways that start from receptors at the cell surface. Acts as an E3 ubiquitin-protein ligase, which accepts ubiquitin from specific E2 ubiquitin-conjugating enzymes, and then transfers it to substrates promoting their degradation by the proteasome. Recognizes activated receptor tyrosine kinases, including PDGFA, EGF and CSF1, and terminates signaling
Epidermal growth factor receptor (EGFR, UniProt P00533), EC 2.7.10.1. Isoform 2 may act as an antagonist of EGF action
Endophilin A1 BAR domain (SH3GL2, UniProt Q3V639)
SH3 domain-containing kinase-binding protein 1 (SH3KBP1, UniProt Q96B97). Adapter protein involved in regulating diverse signal transduction pathways. Involved in the regulation of endocytosis and lysosomal degradation of ligand-induced receptor tyrosine kinases, including EGFR and MET/hepatocyte growth factor receptor, through a association with CBL and endophilins. The association with CBL, and thus the receptor internalization, may inhibited by an interaction with PDCD6IP and/or SPRY2. Involved in regulation of ligand-dependent endocytosis of the IgE receptor. Attenuates phosphatidylinositol 3-kinase activity by interaction with its regulatory subunit (By similarity). May be involved in regulation of cell adhesion; promotes the interaction between TTK2B and PDCD6IP. May be involved in the regulation of cellular stress response via the MAPK pathways through its interaction with MAP3K4. Is involved in modulation of tumor necrosis factor mediated apoptosis. Plays a role in the regulation of cell morphology and cytoskeletal organization. Required in the control of cell shape and migration.